Reaction: 1,2-diacyl-sn-glycerol 3-phosphate + 6-(alpha-D-glucosaminyl)-1D-myo-inositol = (GlcN)1(Ino-P)1 + H2O
Not balanced or not checked.
Compounds:
- 1,2-diacyl-sn-glycerol 3-phosphate (MNXM1107828; seedM:cpd11422), C5H5O8P*2, charge -2, SMILES [*]C(=O)OCC(COP(=O)([O-])[O-])OC([*])=O
- 6-(alpha-D-glucosaminyl)-1D-myo-inositol (MNXM488729; seedM:cpd21713)
- (GlcN)1(Ino-P)1 (MNXM174065; seedM:cpd21598)
- H2O (WATER; mnx:WATER), H2O, charge 0, SMILES [H]O[H]

The same reaction in each source database:
- ModelSEED: H2O + (GlcN)1(Ino-P)1 = 1,2-diacyl-sn-glycerol 3-phosphate + 6-(alpha-D-glucosaminyl)-1D-myo-inositol

Names: glycoprotein-phosphatidylinositol phosphatidohydrolase

Source identifiers: ModelSEED rxn39735
MetaNetX MNXR183154
